Reaction: nitrite + 1,4-benzoquinone + NAD(+) + H2O = NADH + H(+) + 4-nitrophenol + O2
Mass and charge balanced.
Compounds:
- nitrite (MNXM107; chebi:16301), NO2, charge -1, SMILES O=N[O-]
- 1,4-benzoquinone (MNXM740100; chebi:16509), C6H4O2, charge 0, SMILES O=C1C=CC(=O)C=C1
- NAD(+) (MNXM8; chebi:57540), C21H26N7O14P2, charge -1, SMILES NC(=O)C1=CC=C[N+]([C@@H]2O[C@H](COP(=O)([O-])OP(=O)([O-])OC[C@H]3O[C@@H](N4C=NC5=C4N=CN=C5N)[C@H](O)[C@@H]3O)[C@@H](O)[C@H]2O)=C1
- H2O (WATER; mnx:WATER), H2O, charge 0, SMILES [H]O[H]
- NADH (MNXM10; chebi:57945), C21H27N7O14P2, charge -2, SMILES NC(=O)C1=CN([C@@H]2O[C@H](COP(=O)([O-])OP(=O)([O-])OC[C@H]3O[C@@H](N4C=NC5=C4N=CN=C5N)[C@H](O)[C@@H]3O)[C@@H](O)[C@H]2O)C=CC1
- H(+) (MNXM1; mnx:PROTON), H, charge 1, SMILES [H+]
- 4-nitrophenol (MNXM526; chebi:57917), C6H4NO3, charge -1, SMILES O=[N+]([O-])C1=CC=C([O-])C=C1
- O2 (MNXM735438; chebi:15379), O2, charge 0, SMILES O=O

The same reaction in each source database:
- ModelSEED: NADH + O2 + H+ + PNP = H2O + NAD + Nitrite + Chinone

Names: 4-nitrophenol 4-monooxygenase; RXN-8739.c.metaexp.NAD_NADH

Source identifiers: ModelSEED rxn37365
MetaNetX MNXR182297
